Reaction catalysed:
- cyclohexa-1,5-diene-1-carbonyl-CoA + H2O = 6-hydroxycyclohex-1-ene-1-carbonyl-CoA
Rhea reactions: cyclohexa-1,5-diene-1-carbonyl-CoA + H2O = 6-hydroxycyclohex-1-ene-1-carbonyl-CoA (RHEA:21856)
Pathways recorded on its proteins:
- Aromatic compound metabolism; benzoyl-CoA degradation (1)

Swiss-Prot proteins (1 in 1 organisms):
- Thauera aromatica: dch (O87873)

This is EC 4.2.1.100, cyclohexa-1,5-dienecarbonyl-CoA hydratase.
Other names: cyclohexa-1,5-diene-1-carbonyl-CoA hydratase; cyclohexa-1,5-diene-1-carboxyl-CoA hydratase; dienoyl-CoA hydratase
Class: Lyases (EC 4.-.-.-) > Carbon-oxygen lyases (EC 4.2.-.-) > Hydro-lyases (EC 4.2.1.-)
Comments:
- Forms part of the anaerobic benzoate degradation pathway, which also includes EC 1.3.8.6, EC 1.3.7.8 and EC 4.2.1.55.
- Formerly EC 4.2.1.102.
